Relations of Homo sapiens KCNG4 in Comparative Toxicogenomics Database, through Pathway Commons

KCNG4 is affected by 4,4'-sulfonyldiphenol [PMID 31601247]; Resveratrol [PMID 23557933]; S-(1,2-dichlorovinyl)-L-cysteine [PMID 35811015]; benzo[a]pyrene [PMID 27901495]; bisphenol A [PMID 31601247]; lipopolysaccharide [PMID 35811015]; paracetamol [PMID 26690555]; valproic acid [PMID 29154799].